Automatic matches of the figure's words to Homo sapiens gene names (unchecked): POR, CHIA

Caption: Analysis of the content of photosynthetic pigments and their metabolic pathway genes after salt treatment. (A) Analysis of expression of genes related to the Chl metabolic pathway. CHLH, magnesium chelatase subunit H; CHLM, magnesium-protoporphyrin O-methyltransferase; CHLE, magnesium-protoporphyrin IX monomethyl ester (oxidative) cyclase; POR, protochlorophyllide reductase; DVR, divinyl chlorophyllide a 8-vinyl-reductase; CHLG, chlorophyll/bacteriochlorophyll a synthase; CAO, chlorophyllide a oxygenase; CLH, chlorophyllase; NYC1, chlorophyll(ide) b reductase 1; HCAR, 7-hydroxymethyl chlorophyll a reductase; SGR, magnesium dechelatase; PAO, pheophorbide a oxygenase; RCCR, red chlorophyll catabolite reductase. (B) Changes in carotenoid biosynthetic pathway genes in response to salt stress. GGPP, geranylgeranyl diphosphate; PSY, 15-cis-phytoene synthase; PDS, 15-cis-phytoene desaturase; Z-ISO, ζ-carotene isomerase; ZDS, ζ-carotene desaturase; CRTISO, carotene cis-trans isomerase; LCYB, lycopene β-cyclase; LUT5, β-ring hydroxylase; CRTZ, β-carotene 3-hydroxylase; D27, β-carotene isomerase; CCD7, 9-cis-β-carotene 9’,10’-cleaving dioxygenase; CCD8, carlactone synthase/all-trans-10’-apo-β-carotenal 13,14-cleaving dioxygenase. The Chl metabolic pathway and carotenoid biosynthetic pathway were redrawn based on ‘porphyrin and chlorophyll metabolism’ and ‘carotenoid biosynthesis’ pathways in the KEGG database (https://www.kegg.jp/). Genes whose expression changed significantly in at least one time point after salt treatment are shown. (C) Content of chlorophyll (Chl) a, Chl b and carotenoids. Roots were harvested from plantlets after 250 mM NaCl treatment for two weeks. Bars indicate means ± standard deviation of three replicates. ** indicates significant differences at P < 0.01 according to the Dunnett test. DW, dry weight.
Paper: Physiological and transcriptomic analysis uncovers salinity stress mechanisms in a facultative crassulacean acid metabolism plant Dendrobium officinale . Mingze Zhang, et al. Front Plant Sci. 2022;13:1028245. PMC9582936, F6
Pathway figure: Physiological and transcriptomic analysis uncovers salinity stress mechanisms in a facultative crassulacean acid metabolism plant Dendrobium officinale
